# methylglutaconyl-CoA hydratase
KEGG ortholog K05607
Symbol: AUH
EC: 4.2.1.18

## Reactions catalysed
(S)-3-Hydroxy-3-methylglutaryl-CoA <=> 3-Methylglutaconyl-CoA + H2O (R02085)

## Pathways
Valine, leucine and isoleucine degradation (map00280)
Metabolic pathways (map01100)

## Modules
Leucine degradation, leucine => acetoacetate + acetyl-CoA (M00036)

## Diseases
3-Methylglutaconic aciduria (H00754)

## Functional classification
Enzymes > 4. Lyases > 4.2  Carbon-oxygen lyases > 4.2.1  Hydro-lyases > 4.2.1.18  methylglutaconyl-CoA hydratase

## Genes in model organisms
Homo sapiens (human): AUH
Mus musculus (house mouse): Auh
Drosophila melanogaster (fruit fly): CG8778
Caenorhabditis elegans (nematode): ech-5
Arabidopsis thaliana (thale cress): AT4G16800
Rattus norvegicus (rat): Auh
Danio rerio (zebrafish): auh
Oryza sativa japonica (Japanese rice): 4330184

## Cross-references
GO: 0004490

## References
Nakagawa J et al. AUH, a gene encoding an AU-specific RNA binding protein with intrinsic enoyl-CoA hydratase activity. Proc Natl Acad Sci U S A 92:2051-5 (1995) PMID:7892223
